Organisms with evidence: Ocimum basilicum
Source: MetaCyc

Reaction steps:
1. geranyl diphosphate + H2O => (-)-endo-fenchol + diphosphate (EC 4.2.3.10)
   enzyme: fenchol synthase [Ocimum basilicum], encoded by FES (Q5SBP2)
   enzyme: (-)-endo-fenchol cyclase, gene not recorded
2. (-)-endo-fenchol => α-fenchene
   no enzyme is linked to this step in the database
3. α-fenchene + 2 oxygen => α-fenchocamphorone + CO2 + H2O
   enzyme: fenchene dehydrogenase, gene not recorded

Genes (1): FES

The pathway described above is: fenchone biosynthesis

Identifier: PWY-6449
Pathway class: Monoterpenoid Biosynthesis
Expected taxonomic range: Viridiplantae
Expected taxonomic range: Viridiplantae
